A lipid-related gene of Caenorhabditis elegans (LIPID MAPS Proteome Database).

GO function: ATP binding (IEA); diphosphomevalonate decarboxylase activity (IEA); kinase activity (IEA)
GO process: isopentenyl diphosphate biosynthetic process, mevalonate pathway (IEA)
GO component: cytosol (IEA)
Domains: Diphosphomevalonate decarboxylase; Diphosphomevalonate/phosphomevalonate decarboxylase; GHMP kinase N-terminal domain; GHMP kinase, C-terminal domain; Ribosomal protein S5 domain 2-type fold; Ribosomal protein S5 domain 2-type fold, subgroup

The entry described above is CELE_Y48B6A.13, Protein Y48B6A.13 (Caenorhabditis elegans).